EC 1.1.2.7: methanol dehydrogenase (cytochrome c) (BRENDA) (part 1 of 3)
Synonyms: EC 1.1.99.8, Hd-MDH, MDH, MDH2, MEDH, methanol dehydrogenase, More, mxaF, MxaJ, PQQ-dependent methanol dehydrogenase, pyrroloquinoline quinone-dependent quinoprotein methanol dehydrogenase, QH-ADH, QMDH, quinohemoprotein (type II) alcohol dehydrogenase, quinohemoprotein alcohol dehydrogenase, quinone-dependent alcohol dehydrogenase, quinoprotein alcohol dehydrogenase, quinoprotein dehydrogenase, quinoprotein methanol dehydrogenase, type I MDH, type II MDH
KEGG pathways: Biosynthesis of secondary metabolites; Chloroalkane and chloroalkene degradation; Glycolysis / Gluconeogenesis; Methane metabolism; Microbial metabolism in diverse environments; Pyruvate metabolism
MetaCyc pathways: 1,2-dichloroethane degradation; methanol oxidation to formaldehyde I

Protein in Methylorubrum extorquens: moxF (P16027), moxI (P14775) (P16027 (large subunit, alpha) and P14775 (small subunit, beta)) [Liu 2006, Anthony 2004, Richardson 1992, Avezoux 1995, Anthony 2003, Jongejan 2001, Williams 2006, Blake 1994, Ghosh 1995, Cozier 1995]; studied in [Williams 2005, Idupulapati 2010, Gvozdev 2012]; moxF (P16027), moxI (P14775) (P16027 (large subunit, alpha) and P14775 (small subunit, beta); gene mxaA) [Goodwin 1996]
Reaction and mechanism in Methylorubrum extorquens: a primary alcohol + 2 ferricytochrome cL = an aldehyde + 2 ferrocytochrome cL + 2 H+ (active site structure with bound cofactor, the reduced pyrroloquinoline quinone (PQQ) transfers two electrons in single electron-transfer steps to cytochrome cL, creating a semiquinone form of the prosthetic group after the first electron transfer, electron transfer via enzyme residues Cys104, Asp105, and Asn52) [Williams 2005]; a primary alcohol + 2 ferricytochrome cL = an aldehyde + 2 ferrocytochrome cL + 2 H+ (detailed reaction mechanism with direct hydride transfe, Glu177 plays the role of general base catalyst) [Anthony 2004]; a primary alcohol + 2 ferricytochrome cL = an aldehyde + 2 ferrocytochrome cL + 2 H+ (catalytic mechanism, ping-pong kinetic schemes, and transition state structures, analysis by ab initio quantum mechanical methods, hydride transfer from the Calpha-position of the substrate alcohol or aldehyde directly to the C-5 carbon of PQQ is energetically feasible, detailed overview) [Jongejan 2001]; a primary alcohol + 2 ferricytochrome cL = an aldehyde + 2 ferrocytochrome cL + 2 H+ (mechanism of methanol oxidation by QMDH, overview) [Gvozdev 2012]
Natural substrates and products in Methylorubrum extorquens: methanol + ferricytochrome cL -> formaldehyde + ferrocytochrome cL (the physiological electron acceptor is cytochrome cL. Cytochrome cL is subsequently oxidized by the small class I c-type cytochrome cH) [Williams 2005]; methanol + ferricytochrome cL -> formaldehyde + ferrocytochrome cL (MDH catalyses the first reaction of an unusual periplasmic electron transport chain responsible for oxidation of methanol to formaldehyde in methylotrophic bacteria during growth on methane or methanol) [Anthony 2004]; methanol + ferricytochrome cL -> formaldehyde + ferrocytochrome cL [Goodwin 1996, Williams 2006, Ghosh 1995]; methanol + ferricytochrome cL -> formaldehyde + ferrocytochrome cL (periplasmic electron transport chain responsible for oxidation of methanol to formaldehyde in methylotrophic bacteria: methanol, methanol dehydrogenase, cytochrome cL, cytochrome cH, oxidase, oxygen) [Anthony 2003]; methanol + 2 ferricytochrome cL -> formaldehyde + 2 ferrocytochrome cL + 2 H+ [Blake 1994]; MDH is a soluble periplasmic enzyme, having cytochrome CL as electron acceptor, Ca2+ plays a role in maintaining PQQ in the correct configuration and may also be involved in the catalytic mechanism, overview [Cozier 1995]; methanol + 2 ferricytochrome cL -> formaldehyde + 2 ferrocytochrome cL + 2 H+ (cytochrome c is the natural electron acceptor) [Gvozdev 2012]
Substrates and products in Methylorubrum extorquens: methanol + ferricytochrome cL -> formaldehyde + ferrocytochrome cL (terminal electron acceptor is cytochrome cL) [Williams 2005]; methanol + ferricytochrome cL -> formaldehyde + ferrocytochrome cL [Anthony 2004, Anthony 2003]; methanol + ferricytochrome cL -> formaldehyde + ferrocytochrome cL (the reaction includes an electron transfer from the quinol PQQH2 to the electron acceptor cytochrome CL mediated by the disulfide structure of the active site, the active site of MDH involves Trp243 that forms the base of the active site chamber, and the Cys103-Cys104 disulfide ring and the pyrroloquinoline quinone prosthetic group, which is in the semiquinone form having the oxygen of the C4 carbonyl displaced out of the plane of the ring, overview) [Avezoux 1995]; oxidation of alcohols by direct hydride transfer to the pyrroloquinoline quinone cofactor [Jongejan 2001]; methanol + ferricytochrome cL -> formaldehyde + ferrocytochrome cL (flow of electrons from reduced pyrroloquinoline quinone to the heme of cytochrome cL) [Williams 2006]; active site structure, the Cys103-Cys104 disulfide bridge plays a role in the electron transfer during catalysis, overview [Blake 1994]; active site structure with important disulfide bridge of Cys103-Cys104, overview [Ghosh 1995]; methanol + 2 ferricytochrome cL -> formaldehyde + 2 ferrocytochrome cL + 2 H+ [Gvozdev 2012]; 1,6-dichlorophenolindophenol, N,N,N',N'-tetramethyl-4-phenylenediamine, and 2,2'-azino-bis(3-ethylbenzthiazoline-6-sulfuric acid) can act as artificial electron acceptors. The artificial electron acceptors cannot be directly reduced by the enzyme. Their reduction requires the presence of phenazine ethosulfate or phenazine methosulfate. Electrons are transferred from an oxidizing substrate to the PQQ moiety, and protons are released into the cytoplasm. The reduced PQQ moiety donates electrons to cytochrome c one after the other, yielding the semiquinone form of PQQ [Gvozdev 2012]
Cofactors in Methylorubrum extorquens: pyrroloquinoline quinone (i.e. PQQ or 4,5-dihydro-4,5-dioxo-1H-pyrrolo[2,3-f]quinoline-2,7,9-tricarboxylaic acid, enzyme-bound to the active site, 1 molecule per alpha-subunit, required for catalytic activity) [Liu 2006]; pyrroloquinoline quinone (the enzyme is a type II PQQ-containing alcohol dehydrogenase, the cofactor is bound to the active site in an entirely planar conformation of the tricyclic PQQ cofactor ring, binding structure overview) [Williams 2005]; cytochrome cL [Anthony 2004, Avezoux 1995, Cozier 1995]; pyrroloquinoline quinone (PQQ, is the only prosthetic group, the PQQ is sandwiched between the indole ring of Trp243 and the disulfide ring structure, overview) [Anthony 2004]; pyrroloquinoline quinone (PQQ, 2 mol of PQQ per mol of enzyme, the cofactor is predominantly in the semiquinone form, binding structure, overview) [Richardson 1992]; an NAD(P)-independent enzyme [Avezoux 1995, Cozier 1995]; pyrroloquinoline quinone (PQQ) [Avezoux 1995]; cytochrome cL (electron acceptor) [Goodwin 1996]; pyrroloquinoline quinone (PQQ, prosthetic group) [Goodwin 1996]; pyrroloquinoline quinone (PQQ, binding structure at the active site, overview, the active site contains a single Ca2 + ion whose coordination sphere contains PQQ and protein atoms, including both oxygens of the carboxylate of Glu177 and the amide oxygen of Asn261) [Anthony 2003]; pyrroloquinoline quinone (i.e. 2,7,9-tricarboxy-1H-pyrrolo[2,3-f]quinoline-4,5-dione, PQQ, structures of anionic PQQ, neutral PQQ, and reduced PQQ, overview) [Jongejan 2001]; cytochrome cL (flow of electrons from reduced pyrroloquinoline quinone to the heme of cytochrome cL, binding and crystal structure determination and analysis at 1.6 A resolution, contains a disulfide bridge that tethers the long C-terminal extension to the body of the structure, overview) [Williams 2006]; heme c (part of cytochrome cL) [Williams 2006]; pyrroloquinoline quinone (flow of electrons from reduced pyrroloquinoline quinone to the heme of cytochrome cL, binding structure) [Williams 2006]; pyrroloquinoline quinone (binding structure in the active site, overview) [Blake 1994]; pyrroloquinoline quinone (dependent on, prosthetic group, the PQQ in the active site is held in place by a coplanar tryptophan and by a novel disulfide ring formed between adjacent cysteines which are bonded by an unusual non-planar trans peptide bond. One of the carbonyl oxygens of PQQ is bonded to the Ca2+ , probably facilitating attack on the substrate, and the other carbonyl oxygen is out of the plane of the ring, confirming the presence of the predicted free-radical semiquinone form of the prosthetic group) [Ghosh 1995]
Cofactors in Methylorubrum extorquens: pyrroloquinoline quinone (PQQ, one molecule per enzyme alpha-subunit. The PQQ ring is sandwiched between the indole ring of Trp243 and the two sulphur atoms of the disulfide ring structure) [Cozier 1995]; pyrroloquinoline quinone (i.e. PQQ or 4,5-dihydro-4,5-dioxo-1H-pyrrolo[2,3f]quinoline-2,7,9-tricarboxylic acid, essentially required, binding structure) [Gvozdev 2012]
Metals and ions in Methylorubrum extorquens: Ca2+ (bound to the active site, required for catalytic activity) [Liu 2006]; Ca2+ (required, bound at the active site, interaction with the cofactor and the active site residues Arg331, Asp303, and Glu177, but not Asn261, structure overview) [Williams 2005]; Mg2+ cannot substitute for Ca2+ [Williams 2005]; Ba2+ (can substitute for Ca2+, Ba-MDH has twice the maximum activity of the Ca-MDH but with a much lower affinity for its substrates) [Anthony 2004]; Ca2+ (the active site contains a single Ca2+ whose coordination sphere contains PQQ and protein atoms) [Anthony 2004]; Ca2+ (one molecule of Ca2+ per enzyme tetramer. Ca2+ is directly or indirectly involved in the biding of pyrroloquinoline quinone. Methanol oxidation mutants MoxA-, K- and L- contain no Ca2+. The MoxA, K and L proteins may be involved in maintaining a high Ca2+ concentration in the periplasm. It is more likely, that they fill a chaperone function, stabilizing a configuration of methanol dehydrogenase which permits incorporation of low concentrations of Ca2+ into the protein) [Richardson 1992]; Ca2+ (one molecule per enzyme alpha-subunit. Neither the quinone form of pyrroloquinoline quinone, nor the disulfide ring or its reduced form are absolutely essential for calcium incorporation into the active site) [Avezoux 1995]; Fe2+ (a cytochrome protein) [Avezoux 1995, Cozier 1995]; Ba2+ (Ca2+ can be replaced in the incorporation process by strontium or barium, the affinities for these ions being similar to that for Ca2+, Ba2+ shows 102% of the activity with Ca2+) [Goodwin 1996]; Ca2+ (2 Ca2+ ions are irreversibly incorporated per alpha2beta2 tetramer. Calcium can be replaced in the incorporation process by strontium or barium, the affinities for these ions being similar to that for Ca2+) [Goodwin 1996]; Sr2+ (Ca2+ can be replaced in the incorporation process by strontium or barium, the affinities for these ions being similar to that for Ca2+, Sr2+ shows 94% of the activity with Ca2+) [Goodwin 1996]; Ca2+ (binding structure at the active site, overview, the active site contains a single Ca2+ ion whose coordination sphere contains PQQ and protein atoms, including both oxygens of the carboxylate of Glu177 and the amide oxygen of Asn261) [Anthony 2003]; Ca2+ (required for activity, functional role analysis, overview) [Jongejan 2001]; Ca2+ (tightly bound close to the inner heme propionate, Ca2+ is involved in stabilization of the redox potential, and is important in the flow of electrons from reduced pyrroloquinoline quinone in methanol dehydrogenase to the heme of cytochrome cL) [Williams 2006]
Metals and ions in Methylorubrum extorquens: Ca2+ (binding strucure in the active site, overview) [Blake 1994]; Ca2+ (required for activity, one of the carbonyl oxygens of PQQ is bonded to the Ca2+, probably facilitating attack on the substrate, and the other carbonyl oxygen is out of the plane of the ring, confirming the presence of the predicted free-radical semiquinone form of the prosthetic group) [Ghosh 1995]; Ca2+ (one molecule per enzyme alpha-subunit, binding involves Glu177 and Asn261, Ca2+ plays a role in maintaining PQQ in the correct configuration and may also be involved in the catalytic mechanism) [Cozier 1995]; Ba2+ (modeling of Ba2+-containing MDH active site to investigate the proposed addition-elimination and hydride-transfer methanol oxidation mechanisms. For both mechanisms, almost all the free-energy barriers associated with all of the steps are reduced in the presence of Ba2+-MDH, and they are kinetically feasible. The free energy barriers for methanol oxidation by Ba2+-MDH, particularly for the rate-limiting steps of both mechanisms, are almost half the corresponding barriers calculated for the case of Ca2+-MDH) [Idupulapati 2010]; Ca2+ (active site of QMDH contains one Ca2+ ion, removal of Ca2+ ions results in the loss of the enzyme activity, important role of Ca2+ in the catalysis) [Gvozdev 2012]
Activators (+) in Methylorubrum extorquens: ammonia (ammonia affects the rate-limiting step of breaking of the methyl C-H bond) [Anthony 2003]
Inhibitors (-) in Methylorubrum extorquens: Cyclopropanol [Richardson 1992]
KM in Methylorubrum extorquens: steady-state analysis using stopped-flow kinetics, molecular dynamics, overview [Anthony 2004]
Specific activity in Methylorubrum extorquens: 5.4 µmol/min/mg (purified enzyme) [Liu 2006]
Localisation in Methylorubrum extorquens: periplasm [Williams 2005, Anthony 2004, Goodwin 1996, Anthony 2003, Ghosh 1995, Cozier 1995]; soluble [Goodwin 1996, Cozier 1995, Gvozdev 2012]; membrane [Gvozdev 2012]
Variants in Methylorubrum extorquens: construction of Ca2+-lacking mutant enzymes MoxA-, MoxK-, and MoxL-, which possess a fully oxidized pyrroloquinoline quinone cofactor that is not in the semiquinone form, incubation in a calcium salt solution leads to full restoration of the mutant enzymes, the mutant enzymes show a cofactor binding defect and are insensitive to inhibitor cyclopropanol, comparison of wild-type and mutant enzyme structures, overview [Richardson 1992]; a Ca2+-free enzyme mxaA mutant is inactive [Avezoux 1995]; construction of Ca2+-lacking, catalytically inactive mutant apoenzymes, reconstitution of the active holoenzyme by incorporation of two exogenous Ca2+ into the active sites of the alpha-subunits of the alpha2beta2 tetramer [Goodwin 1996]; mutation of Cys103-Cys104, forming a disulfide brigde, leads to loss of catalytic activity [Anthony 2003]
Subunits in Methylorubrum extorquens: x * 62000, alpha-subunit, + x * 7500, beta-subunit, SDS-PAGE [Liu 2006]; the periplasmic protein contains both a PQQ-containing domain, folded into a beta-propeller fold, and a smaller cytochrome c domain, which is analogous to a typical class I c-type cytochrome, these two domains are connected via a proline-rich linker region, which lacks any secondary structure, structure model of the electron-transfer complex formed by MDH and cytochrome cL, overview [Williams 2005]; tetramer (alpha2beta2 subunit conposition, structure model of an alphabeta unit from crystal structure determination, overview) [Williams 2005]; the large alpha-subunit has a propeller fold making up a superbarrel of eight radially arranged beta-sheets, i.e. the propeller blades, containing the tryptophan-docking motifs that link together the eight beta-sheets, and the presence in the active site of a unique eight-membered disulfide ring structure formed from adjacent cysteine residues 103 and 104, joined by an atypical non-planar peptide bond [Anthony 2004]; tetramer (2 * 66000 + 2 * 8500, alpha2beta2, crystal structure determination) [Anthony 2004]; tetramer (alpha2beta2, comparison of wild-type and mutant enzyme structures, overview) [Richardson 1992]; tetramer (alpha2beta2, three-dimensional structure, modelling, overview) [Blake 1994]; tetramer (alpha2beta2, the alpha-subunit has an 8fold radial symmetry, with its eight 3-sheets stabilized by a novel tryptophan docking motif. The PQQ in the active site is held in place by a coplanar tryptophan and by a novel disulfide ring formed between adjacent cysteines which are bonded by an unusual non-planar trans peptide bond, subunit structures and interactions, overview) [Ghosh 1995]; tetramer (4 * 66000, alpha2beta2, crystal structure) [Cozier 1995]; the enzyme shows a propeller structure, QMDH contains a disulfide structure that is similar to the analogous structure in QEDH, EC 1.1.5.5 [Gvozdev 2012]
Molecular weight in Methylorubrum extorquens: 7500 Da (x * 62000, alpha-subunit, + x * 7500, beta-subunit, SDS-PAGE) [Liu 2006]; 62000 Da (x * 62000, alpha-subunit, + x * 7500, beta-subunit, SDS-PAGE) [Liu 2006]; 8500 Da (2 * 66000 + 2 * 8500, alpha2beta2, crystal structure determination) [Anthony 2004]; 66000 Da (2 * 66000 + 2 * 8500, alpha2beta2, crystal structure determination) [Anthony 2004]; 66000 Da (4 * 66000, alpha2beta2, crystal structure) [Cozier 1995]
pH optimum in Methylorubrum extorquens: 9 (assay at) [Liu 2006, Richardson 1992, Avezoux 1995]; 7 (assay at) [Anthony 2004]; 10 (about) [Goodwin 1996]
pH range in Methylorubrum extorquens: 7-10.5 (pH profile, overview) [Goodwin 1996]
Temperature optimum in Methylorubrum extorquens: 20 °C (assay at) [Richardson 1992, Avezoux 1995]; 25 °C (assay at) [Goodwin 1996]
pI in Methylorubrum extorquens: 8.8 (sequence calculation) [Liu 2006]
Stability in Methylorubrum extorquens: EDTA, DTT, and Ca2+ are slightly stabilizing [Liu 2006]
Storage in Methylorubrum extorquens: -80°C, purified native enzyme, 20 mM phosphate, pH 7.0, negligible loss of activity in 6 months [Liu 2006]; 4°C, purified native enzyme, 20 mM phosphate, pH 7.0, loss of 80% activity within 1 week [Liu 2006]
Crystal structure in Methylorubrum extorquens: purified holoenzyme, hanging-drop vapour-diffusion method, 3 ml of 15 mg/ml protein solution, 20 mM Tris buffer, pH 8.0, are placed on siliconized cover slips and mixed with an equal volume of well solution, the cover slip is sealed with high-vacuum grease over a 1 ml well containing 20% PEG 8000, pH 9.0, large crystals after two weeks, X-ray diffraction structure determination and analysis at 1.2 A resolution, modeling [Williams 2005]; X-ray diffraction structure determination [Anthony 2004]; crystal structure analysis [Anthony 2003, Cozier 1995]; X-ray diffraction structure determination and analysis at 1.94 A resolution [Ghosh 1995]; Ba2+-containing MDH active site model to investigate the two proposed addition-elimination and hydride-transfer methanol oxidation mechanisms [Idupulapati 2010]
Purification in Methylorubrum extorquens: native enzyme 22fold from strain AM1 in a single cation exchange chromatographical step, followed by ultrafiltration and buffer exchange, over 97% purity [Liu 2006]
Renaturation in Methylorubrum extorquens: incubation in a calcium salt solution leads to full restoration of the Ca2+-lacking mutant enzymes to active holoenzymes, overview [Richardson 1992]; reconstitution of the active holoenzyme by incorporation of two exogenous Ca2+ into the active sites of the alpha-subunits of the alpha2beta2 tetramer, time course of Ca2+ incorporation, overview [Goodwin 1996]
Names used in Methylorubrum extorquens: MDH [Liu 2006, Williams 2005, Jongejan 2001, Williams 2006, Cozier 1995]; methanol dehydrogenase [Liu 2006, Williams 2005, Anthony 2004, Richardson 1992, Avezoux 1995, Anthony 2003, Jongejan 2001, Williams 2006, Blake 1994, Cozier 1995]; quinoprotein dehydrogenase [Anthony 2004]; quinoprotein methanol dehydrogenase [Richardson 1992, Goodwin 1996, Blake 1994, Ghosh 1995, Gvozdev 2012]; quinohemoprotein (type II) alcohol dehydrogenase [Anthony 2003]; QH-ADH [Jongejan 2001]; quinohemoprotein alcohol dehydrogenase [Jongejan 2001]; quinoprotein alcohol dehydrogenase [Jongejan 2001]; PQQ-dependent methanol dehydrogenase [Gvozdev 2012]; QMDH [Gvozdev 2012]; quinone-dependent alcohol dehydrogenase [Gvozdev 2012]

Protein in Methylophaga aminisulfidivorans: A3FJ51 (small subunit; genes mxaF and mxaI, encoding the large and small subunit) [Choi 2011]; mxaJ (A3FJ49), A3FJ51 (mxaJ (A3FJ49): gene mxaJ; mxaFJGIR gene cluster encoding the large and small subunits, and protein mxaJ, organized in an operon and are transcribed as a single mRNA; A3FJ51: small subunit; mxaFJGIR gene cluster encoding the large and small subunits, and protein mxaJ, organized in an operon and are transcribed as a single mRNA) [Kim 2012]; A3FJ48, A3FJ51, mxaJ (A3FJ49) (subunits alpha and beta, and extracellular solute-binding protein MxaJ; an aquatic methylotrophic bacterium isolated from the sea waters of Mokpo, South Korea, a neutrophilic, moderately halophilic, and vitamin B12-independent facultative methylotroph) [Ghosh 2020]; A3FJ48, A3FJ51, mxaJ (A3FJ49) (subunits alpha and beta, and extracellular solute-binding protein MxaJ) [Myung Choi 2017]
Natural substrates and products in Methylophaga aminisulfidivorans: methanol + 2 cytochrome cL -> formaldehyde + 2 reduced cytochrome cL [Choi 2011, Kim 2012, Ghosh 2020, Myung Choi 2017]
Substrates and products in Methylophaga aminisulfidivorans: methanol + 2 2,6-dichlorophenolindophenol -> formaldehyde + 2 reduced 2,6-dichlorophenolindophenol (in the activity assay phenazine ethosulfate is used as primary electron acceptor, and 2,6-dichlorophenol indophenol as a terminal acceptor) [Kim 2012]; methanol + 2 2,6-dichlorophenolindophenol -> formaldehyde + 2 reduced 2,6-dichlorophenolindophenol (in the activity assay phenazine ethosulfate is used as primary electron acceptor, and 2,6-dichlorophenolindophenol as a terminal acceptor) [Kim 2012]; methanol + 2 cytochrome cL -> formaldehyde + 2 reduced cytochrome cL (native enzyme with pyrroloquinoline quinone as a prosthetic group and cytochrome cL as the primary electron acceptor) [Kim 2012]
Cofactors in Methylophaga aminisulfidivorans: pyrroloquinoline quinone [Choi 2011, Kim 2012]; cytochrome cL (Ma-CytcL, contains heme c and has unique features compared to those of the terrestrial homologues. Apart from Fe2+ in heme, three additional metal ion binding sites for Na+, Ca2+, and Fe2+ are found, wherein the ions mostly form coordination bonds with the amino acid residues on the loop (G93-Y111) that interacts with heme. These ions seem to enhance the stability of heme insertion by increasing the loop's steadiness. The basic N-terminal end, together with helix alpha4 and loop G126-Y136, contributes positive charge to the region. In contrast, the acidic C-terminal end provides a negatively charged surface, yielding several electrostatic contact points with partner proteins for electron transfer. The need for an adapter protein bridging MDH to CytcL within appropriate proximity for electron transfer is satisfied by protein MxaJ. Native Ma-CytcL is purified from Methylophaga aminisulfidivorans cell culture by anion exchange chromatography and gel filtration. It contains a signal peptide, sequence comparisons and metal binding sites analysis, overview) [Ghosh 2020]; heme c (coordination in CtcL at the active site, structure, overview. Contains Fe2+) [Ghosh 2020]; Ma-MxaJ contains the bi-lobate folding architecture found in periplasmic binding proteins (PDB ID 5SV6), presence of an acidic cavity at the interface of the two domains [Ghosh 2020]; pyrroloquinoline quinone (PQQ, active site bound) [Ghosh 2020]; cytochrome cL (UniProt ID A3FJ50) [Myung Choi 2017]; MxaJ, a chaperone-like protein facilitating the assembly of MDH, additional component MxaJ together with a MDHI can facilitate the methanol oxidation process [Myung Choi 2017]; pyrroloquinoline quinone (PQQ) [Myung Choi 2017]
Metals and ions in Methylophaga aminisulfidivorans: Ca2+ (catalytic, active site-bound) [Choi 2011]; Ca2+ (binds to cofactor CytcL, binding site analysis) [Ghosh 2020]; Fe2+ (in heme c, which is contained in cofactor cytochrome cL, and bound to CytcL, binding sites analysis) [Ghosh 2020]; Na+ (binds to cofactor CytcL, binding site analysis) [Ghosh 2020]
KM in Methylophaga aminisulfidivorans: 0.013 mM for methanol (type II MDH, pH 7.0, 30°C, with cytochrome cL) [Kim 2012]; 0.0503 mM for methanol (type I MDH, pH 7.0, 30°C, with cytochrome cL) [Kim 2012]; 0.0511 mM for methanol (type II MDH, pH 9.0, 30°C, with phenazine ethosulfate and 2,6-dichlorophenolindophenol) [Kim 2012]; 0.1046 mM for methanol (type I MDH, pH 9.0, 30°C, with phenazine ethosulfate and 2,6-dichlorophenolindophenol) [Kim 2012]
kcat in Methylophaga aminisulfidivorans: 0.11 s-1 for methanol (type I MDH, pH 9.0, 30°C, with phenazine ethosulfate and 2,6-dichlorophenolindophenol) [Kim 2012]; 0.16 s-1 for methanol (type II MDH, pH 9.0, 30°C, with phenazine ethosulfate and 2,6-dichlorophenolindophenol) [Kim 2012]; 2.96 s-1 for methanol (type I MDH, pH 7.0, 30°C, with cytochrome cL) [Kim 2012]; 4.51 s-1 for methanol (type II MDH, pH 7.0, 30°C, with cytochrome cL) [Kim 2012]
Specific activity in Methylophaga aminisulfidivorans: 0.69 µmol/min/mg (type I MDH, pH 7.0, 30°C, with cytochrome cL) [Kim 2012]; 0.75 µmol/min/mg (type II MDH, pH 7.0, 30°C, with cytochrome cL) [Kim 2012]; 18.66 µmol/min/mg (type I MDH, pH 9.0, 30°C, with phenazine ethosulfate and 2,6-dichlorophenolindophenol) [Kim 2012]; 21.03 µmol/min/mg (type II MDH, pH 9.0, 30°C, with phenazine ethosulfate and 2,6-dichlorophenolindophenol) [Kim 2012]
Function in Methylophaga aminisulfidivorans: metabolism (the electrons released from pyrroloquinoline quinone during the oxidation successively reduce cytochrome cL, cytochrome cH and finally the membrane oxidase cytochrome aa3. As a result of the oxidoreduction pathway, a proton electrochemical gradient is produced around the membrane, which in turn drives the generation of one ATP molecule per molecule of methanol) [Choi 2011]; type II MDH has higher specific activity than type I MDH. The original conformation of the MDH Methylophaga aminisulfidivorans MPT is most likely the alpha2beta2-MxaJ complex. The lysozyme and freeze-thawing cell disruption method significantly increases the amount of type II MDH in the soluble fraction compared with strong physical disruption methods such as sonication and French Press [Kim 2012]; physiological function (cytochrome cL (CytcL) is an essential protein in the process of methanol oxidation in methylotrophs. It receives an electron from the pyrroloquinoline quinone (PQQ) cofactor of methanol dehydrogenase (MDH) to produce formaldehyde, direct electron transfer mechanism between CytcL and MDH, mechanism, overview. The need for an adapter protein bridging MDH to CytcL within appropriate proximity for electron transfer is satisfied by protein MxaJ) [Ghosh 2020]; physiological function (methanotrophic bacteria, including Methylophaga aminisulfidivorans, utilize methane as a carbon source to produce energy and organic chemicals. An alpha2beta2 MDH (MDHI) catalyzes the conversion of methanol to formaldehyde by transferring two electrons from methanol to Cyt cL. The MDH enzyme complex directly interacts with Cyt cL. The electrostatic and hydrophobic interactions are critical for the complex formation between MDH and Cyt cL. Cyt cL reaches the pyrroloquinoline quinone (PQQ) site in alpha-subunit of MDHI to transfer the electrons. MxaJ has a protein-binding site) [Myung Choi 2017]
Localisation in Methylophaga aminisulfidivorans: periplasm [Choi 2011, Kim 2012, Ghosh 2020]; soluble (periplasmic region of the bacterial membrane) [Choi 2011]; soluble [Kim 2012]; extracellular (solute-binding protein MxaJ) [Ghosh 2020, Myung Choi 2017]
Subunits in Methylophaga aminisulfidivorans: heterotetramer (alpha2beta2, the MEDH heterotetramer is composed of two large subunits and two small subunits) [Choi 2011]; the alpha-subunit is known to function as the active site for the oxidoreduction reaction, which includes the PQQ group as a redox cofactor and a calcium ion coordinated to vicinal charged and hydrophobic amino-acid residues [Choi 2011]; the original conformation of the MDH Methylophaga aminisulfidivorans MPT is most likely the alpha2beta2-MxaJ complex [Kim 2012]; pentamer (2 * 65980, subunit alpha, + 2 * 7580, subunit beta, + 1 * 27860, MxaJ protein, type II MDH consists of two identical dimers of alpha and beta subunits organized to form the alpha2beta2 tetramer, and contains an additional MxaJ protein) [Kim 2012]; tetramer (2 * 65980, subunit alpha, + 2 * 7580, subunit beta, type I MDH consists of two identical dimers of alpha and beta subunits organized to form the alpha2beta2 tetramer) [Kim 2012]; monomer (1 * 18000, cytochrome cL, SDS-PAGE) [Ghosh 2020]; the overall interaction between beta-subunits and alpha-subunits of Ma-MDH is stronger than that of terrestrial homologues, providing the structural integrity to Ma-MDH in aquatic environments [Ghosh 2020]; the MxaJ molecule consists of nine alpha-helices (alpha1-alpha9) and six beta-strands (beta1-beta6), which are partitioned to form two globular domains (domain-1 and 2). The two domains are connected by a long and rigid beta-strand (beta3) at the center, and each domain has a different arrangement of alpha/beta secondary structural element. Detailed MxaJ structure analysis, overview [Myung Choi 2017]; tetramer (alpha2beta2 MDH (MDHI)) [Myung Choi 2017]
Molecular weight in Methylophaga aminisulfidivorans: 7580 Da (2 * 65980, subunit alpha, + 2 * 7580, subunit beta, + 1 * 27860, MxaJ protein, type II MDH consists of two identical dimers of alpha and beta subunits organized to form the alpha2beta2 tetramer, and contains an additional MxaJ protein) [Kim 2012]; 7580 Da (2 * 65980, subunit alpha, + 2 * 7580, subunit beta, type I MDH consists of two identical dimers of alpha and beta subunits organized to form the alpha2beta2 tetramer) [Kim 2012]; 27860 Da (2 * 65980, subunit alpha, + 2 * 7580, subunit beta, + 1 * 27860, MxaJ protein, type II MDH consists of two identical dimers of alpha and beta subunits organized to form the alpha2beta2 tetramer, and contains an additional MxaJ protein) [Kim 2012]; 65980 Da (2 * 65980, subunit alpha, + 2 * 7580, subunit beta, + 1 * 27860, MxaJ protein, type II MDH consists of two identical dimers of alpha and beta subunits organized to form the alpha2beta2 tetramer, and contains an additional MxaJ protein) [Kim 2012]; 65980 Da (2 * 65980, subunit alpha, + 2 * 7580, subunit beta, type I MDH consists of two identical dimers of alpha and beta subunits organized to form the alpha2beta2 tetramer) [Kim 2012]; 17670 Da (cytochrome cL, gel filtration) [Ghosh 2020]; 145000 Da (MDHI) [Myung Choi 2017]
pH optimum in Methylophaga aminisulfidivorans: 8 [Kim 2012]
Temperature optimum in Methylophaga aminisulfidivorans: 30 °C [Kim 2012]
pI in Methylophaga aminisulfidivorans: 5.4 [Choi 2011]; 5.4 (type I MDH) [Kim 2012]; 5.8 (type II MDH) [Kim 2012]
Crystal structure in Methylophaga aminisulfidivorans: purified native enzyme, hanging drop vapour diffusion method, 8 mg/ml protein in 25 mM Tris-HCl, pH 8.0, mixed with 0.1 M sodium cacodylate pH 6.5, 0.2 M magnesium acetate tetrahydrate and 10% v/v PEG 8000, 20°C, macrocrystals are soaked for 30 s in cryosolution consisting of crystallization solution with 20% v/v glycerol, X-ray diffraction structure determination and analysis at 1.7 A reolution, molecular replacement [Choi 2011]; purified heme c containing CytcL from Methylophaga aminisulfidivorans (Ma-CytcL), hanging drop vapor diffusion method, mixing of 0.001 ml of 12 mg/ml protein solution containing 800 mM sodium phosphate monobasic, 100 mM HEPES/sodium hydroxide, pH 7.5, with 0.001 ml of reservoir solution containing 0.2 M lithium sulfate monohydrate, 0.1 M bis-Tris, pH 5.5, and 25% PEG 3350, at 20°C for 21 days, X-ray diffraction structure determination analysis at 2.13 A resolution, molecular replacement using the structures of cytochrome cL from Methylobacterium extorquens (Me-CytcL, PDB ID 2C8S) and Hyphomicrobium denitrificans (Hd-CytcL, PDB ID 2D0W) as model structures, modeling [Ghosh 2020]; purified recombinant MxaJ(residues 12-281), hanging drop vapor diffusion method, mixing of 0.001 ml of 10 mg/ml protein solution with 0.001 ml of reservoir solution containing 0.1 M Tris-HCl, pH 8.5, 0.2 M sodium bromide, 20% w/v PEG 3350, and 10% w/v glycerol, at 20°C, X-ray diffraction structure determination and analysis at 1.92 A resolution, modeling [Myung Choi 2017]
Cloning in Methylophaga aminisulfidivorans: mxaFJGIR gene cluster encoding the large and small subunits, and protein mxaJ, organized in an operon and are transcribed as a single mRNA, DNA and amino acid sequence determination and analysis [Kim 2012]; gene mxaJ, DNA and amino acid sequence determination and analysis, sequence comparisons, recombinant expression of MxaJ(residues 12-281) excluding the signal peptide as a selennomethionine-labeled, N-terminally His6-tagged protein in Escherichia coli strain BL21(DE3), but the His-tag is removed by an Escherichia coli protease during expression [Myung Choi 2017]

References:
[Liu 2006] Liu, Q.; Kirchhoff, J.R.; Faehnle, C.R.; Viola, R.E.; Hudson, R.A. A rapid method for the purification of methanol dehydrogenase from Methylobacterium extorquens (2006), Protein Expr. Purif., 46, 316-320.
[Williams 2005] Williams, P.A.; Coates, L.; Mohammed, F.; Gill, R.; Erskine, P.T.; Coker, A.; Wood, S.P.; Anthony, C.; Cooper, J.B. The atomic resolution structure of methanol dehydrogenase from Methylobacterium extorquens (2005), Acta Crystallogr. Sect. D, D61, 75-79.
[Anthony 2004] Anthony, C. The quinoprotein dehydrogenases for methanol and glucose (2004), Arch. Biochem. Biophys., 428, 2-9.
[Richardson 1992] Richardson, I.W.; Anthony, C. Characterization of mutant forms of the quinoprotein methanol dehydrogenase lacking an essential calcium ion (1992), Biochem. J., 287, 709-715.
[Avezoux 1995] Avezoux, A.; Goodwin, M.G.; Anthony, C. The role of the novel disulphide ring in the active site of the quinoprotein methanol dehydrogenase from Methylobacterium extorquens (1995), Biochem. J., 307, 735-741.
[Goodwin 1996] Goodwin, M.G.; Avezoux, A.; Dales, S.L.; Anthony, C. Reconstitution of the quinoprotein methanol dehydrogenase from inactive Ca(2+)-free enzyme with Ca2+, Sr2+ or Ba2+ (1996), Biochem. J., 319, 839-842.
[Anthony 2003] Anthony, C.; Williams, P. The structure and mechanism of methanol dehydrogenase (2003), Biochim. Biophys. Acta, 1647, 18-23.
[Jongejan 2001] Jongejan, A.; Jongejan, J.A.; Hagen, W.R. Direct hydride transfer in the reaction mechanism of quinoprotein alcohol dehydrogenases: a quantum mechanical investigation (2001), J. Comput. Chem., 22, 1732-1749.
[Williams 2006] Williams, P.; Coates, L.; Mohammed, F.; Gill, R.; Erskine, P.; Bourgeois, D.; Wood, S.P.; Anthony, C.; Cooper, J.B. The 1.6A X-ray structure of the unusual c-type cytochrome, cytochrome cL, from the methylotrophic bacterium Methylobacterium extorquens (2006), J. Mol. Biol., 357, 151-162.
[Blake 1994] Blake, C.C.; Ghosh, M.; Harlos, K.; Avezoux, A.; Anthony, C. The active site of methanol dehydrogenase contains a disulphide bridge between adjacent cysteine residues (1994), Nat. Struct. Biol., 1, 102-105.
[Ghosh 1995] Ghosh, M.; Anthony, C.; Harlos, K.; Goodwin, M.G.; Blake, C. The refined structure of the quinoprotein methanol dehydrogenase from Methylobacterium extorquens at 1.94 A (1995), Structure, 3, 177-187.
[Cozier 1995] Cozier, G.E.; Giles, I.G.; Anthony, C. The structure of the quinoprotein alcohol dehydrogenase of Acetobacter aceti modelled on that of methanol dehydrogenase from Methylobacterium extorquens (1995), Biochem. J., 308, 375-379.
[Idupulapati 2010] Idupulapati, N.B.; Mainardi, D.S. Quantum chemical modeling of methanol oxidation mechanisms by methanol dehydrogenase enzyme: effect of substitution of calcium by barium in the active site (2010), J. Phys. Chem. A, 114, 1887-1896.
[Choi 2011] Choi, J.M.; Kim, H.G.; Kim, J.S.; Youn, H.S.; Eom, S.H.; Yu, S.L.; Kim, S.W.; Lee, S.H. Purification, crystallization and preliminary X-ray crystallographic analysis of a methanol dehydrogenase from the marine bacterium Methylophaga aminisulfidivorans MP(T) (2011), Acta Crystallogr. Sect. F, 67, 513-516.
[Gvozdev 2012] Gvozdev, A.; Tukhvatullin, I.; Gvozdev, R. Quinone-dependent alcohol dehydrogenases and FAD-dependent alcohol oxidases (2012), Biochemistry, 77, 843-856.
[Kim 2012] Kim, H.G.; Han, G.H.; Kim, D.; Choi, J.S.; Kim, S.W. Comparative analysis of two types of methanol dehydrogenase from Methylophaga aminisulfidivorans MPT grown on methanol (2012), J. Basic Microbiol., 52, 141-149.
[Ghosh 2020] Ghosh, S.; Dhanasingh, I.; Ryu, J.; Kim, S.W.; Lee, S.H. Crystal structure of cytochrome cL from the aquatic methylotrophic bacterium Methylophaga aminisulfidivorans MP (2020), J. Microbiol. Biotechnol., 30, 1261-1271 .
[Myung Choi 2017] Myung Choi, J.; Cao, T.P.; Wouk Kim, S.; Ho Lee, K.; Haeng Lee, S. MxaJ structure reveals a periplasmic binding protein-like architecture with unique secondary structural elements (2017), Proteins, 85, 1379-1386 .